Text mining of the figure suggests these Homo sapiens genes: SMS, SPHK1, SPHK2
Text mining of the figure suggests these Mus musculus genes: Sms, Sphk1, Sphk2

Caption: Mechanism of modulation on sphingolipids by chrysin (A), curcumin (B) and genistein (C). It is depicted with an asterisk (*) enzymatic pathway, with plus (+) red-regulated pathway and with minus (−) down-regulation ones.
Paper: Cancer Prevention and Therapy with Polyphenols: Sphingolipid-Mediated Mechanisms. Michele Dei Cas, et al. Nutrients. 2018 Jul;10(7):940. PMC6073226, F4
Pathway figure: Mechanism of modulation on sphingolipids by chrysin (A), curcumin (B) and genistein (C)
